CAM1, Cam1p (Saccharomyces cerevisiae S288c)

Lipid-related gene in the LIPID MAPS Proteome Database (LMP007023). Gene ID 856059. UniProt P29547.

Synonyms: TEF3
Alternate names: Cam1p
Function: Subunit of the eukaryotic elongation factor 1 complex (eEF1). Probably plays a role in anchoring the complex to other cellular components. May be involved in transcriptional regulation of MXR1. {ECO:0000269 PubMed:12824466}.
Pathway: Protein biosynthesis; polypeptide chain elongation.
Similarity: Contains 1 EF-1-gamma C-terminal domain. {ECO:0000255 PROSITE-ProRule:PRU00519}.
Similarity: Contains 1 GST C-terminal domain. {ECO:0000305}.
Similarity: Contains 1 GST N-terminal domain. {ECO:0000305}.
Subcellular Location: Cytoplasm. Nucleus.
Subunit: The eukaryotic elongation factor 1 complex (eEF1) is probably a heterohexamer. Two trimeric complexes, each composed of eEF1A (TEF1 or TEF2), eEF1Balpha (EFB1) and eEF1Bgamma (CAM1 or TEF4), are probably dimerized via the eF1Bgamma subunits. The eEF1B subcomplex with the GEF activity is formed of eEF1Balpha and eEF1Bgamma. CAM1 interacts with EFB1. Component of a complex bound to MXR1 promoter region. {ECO:0000269 PubMed:12972429}.
Reactome pathways: Eukaryotic Translation Elongation; Metabolism of proteins; Translation
GO function: calcium ion binding (IDA); phospholipid binding (IDA); transcription coactivator activity (IMP); translation elongation factor activity (IEA)
GO process: positive regulation of transcription from RNA polymerase II promoter (IMP); ribosome biogenesis (IGI)
GO component: cytoplasm (IEA); nucleus (IDA)
Domains: Glutathione S-transferase, C-terminal; Glutathione S-transferase, C-terminal-like; Glutathione S-transferase, N-terminal; Thioredoxin-like fold; Translation elongation factor EF1B, gamma chain, conserved